Reaction: myo-inositol [side 1] + H(+) [side 1] + ADP [side 1] + phosphate [side 1] = myo-inositol [side 2] + ATP [side 1] + H2O [side 1]
Mass and charge balanced. Transport between compartments.
Compounds:
- myo-inositol (MNXM1105941; chebi:17268), C6H12O6, charge 0, SMILES O[C@H]1[C@H](O)[C@@H](O)[C@H](O)[C@@H](O)[C@H]1O
- H(+) (MNXM1; mnx:PROTON), H, charge 1, SMILES [H+]
- ADP (MNXM40333; chebi:456216), C10H12N5O10P2, charge -3, SMILES NC1=NC=NC2=C1N=CN2[C@@H]1O[C@H](COP(=O)([O-])OP(=O)([O-])[O-])[C@@H](O)[C@H]1O
- phosphate (MNXM9; chebi:43474), HO4P, charge -2, SMILES [H]OP(=O)([O-])[O-]
- ATP (MNXM3; chebi:30616), C10H12N5O13P3, charge -4, SMILES NC1=NC=NC2=C1N=CN2[C@@H]1O[C@H](COP(=O)([O-])OP(=O)([O-])OP(=O)([O-])[O-])[C@@H](O)[C@H]1O
- H2O (WATER; mnx:WATER), H2O, charge 0, SMILES [H]O[H]

The same reaction in each source database:
- BiGG: ADP C10H12N5O10P2 [cytosol] + H+ [cytosol] + Myo-Inositol [cytosol] + Phosphate [cytosol] = ATP C10H12N5O13P3 [cytosol] + H2O H2O [cytosol] + Myo-Inositol [extracellular]

Names: Inositol transport in via ABC transport

Source identifiers: BiGG INSTabc
MetaNetX MNXR100846
